A drug

[Properties]
Formula: C15H19N5. C7H6O2
Exact mass: 391.2008
Mol weight: 391.47

[Efficacy]
Antimigraine, Vasoconstrictor, Serotonin receptor agonist

[Targets]
HTR1B
HTR1D

[Pathways of the targets]
Neuroactive ligand-receptor interaction (hsa04080)
Serotonergic synapse (hsa04726)

[Class]
Analgesic
DG01484  5-HT1B-receptor agonist
DG01485  5-HT1D-receptor agonist
DG01518  5-HT1B/1D-receptor agonist
DG01943  Triptan

The drug described above: Rizatriptan benzoate (JAN/USP)
KEGG drug D00675
Also called: Maxalt (TN)

[Products]
RIZATRIPTAN (A-S Medication Solutions), RIZATRIPTAN (Bryant Ranch Prepack), RIZATRIPTAN (Bryant Ranch Prepack), RIZATRIPTAN (Macleods Pharmaceuticals Limited), RIZATRIPTAN BENZOATE (A-S Medication Solutions), RIZATRIPTAN BENZOATE (A-S Medication Solutions), RIZATRIPTAN BENZOATE (Advanced Rx of Tennessee), RIZATRIPTAN BENZOATE (Ascend Laboratories), RIZATRIPTAN BENZOATE (Asclemed USA), RIZATRIPTAN BENZOATE (Aurobindo Pharma Limited), RIZATRIPTAN BENZOATE (Aurobindo Pharma Limited), RIZATRIPTAN BENZOATE (Bionpharma Inc.,), RIZATRIPTAN BENZOATE (Bryant Ranch Prepack), RIZATRIPTAN BENZOATE (Bryant Ranch Prepack), RIZATRIPTAN BENZOATE (Bryant Ranch Prepack), RIZATRIPTAN BENZOATE (Bryant Ranch Prepack), RIZATRIPTAN BENZOATE (Bryant Ranch Prepack), RIZATRIPTAN BENZOATE (Bryant Ranch Prepack), RIZATRIPTAN BENZOATE (Bryant Ranch Prepack), RIZATRIPTAN BENZOATE (Cipla USA), RIZATRIPTAN BENZOATE (Creekwood Pharmaceuticals LLC), RIZATRIPTAN BENZOATE (DIRECT RX), RIZATRIPTAN BENZOATE (Direct Rx), RIZATRIPTAN BENZOATE (Direct_Rx), RIZATRIPTAN BENZOATE (Direct_Rx), RIZATRIPTAN BENZOATE (Glenmark Pharmaceuticals), RIZATRIPTAN BENZOATE (Glenmark Pharmaceuticals), RIZATRIPTAN BENZOATE (Golden State Medical Supply), RIZATRIPTAN BENZOATE (Golden State Medical Supply), RIZATRIPTAN BENZOATE (Macleods Pharmaceuticals Limited), RIZATRIPTAN BENZOATE (NuCare Pharmaceuticals), RIZATRIPTAN BENZOATE (Panacea Biotec Limited), RIZATRIPTAN BENZOATE (Proficient Rx LP), RIZATRIPTAN BENZOATE (Proficient Rx LP), RIZATRIPTAN BENZOATE (Proficient Rx LP), RIZATRIPTAN BENZOATE (Proficient Rx LP), RIZATRIPTAN BENZOATE (REMEDYREPACK), RIZATRIPTAN BENZOATE (Rising Pharma Holdings), RIZATRIPTAN BENZOATE (Rising Pharma Holdings), RIZATRIPTAN BENZOATE (Teva Pharmaceuticals USA), RIZATRIPTAN BENZOATE (Unichem Pharmaceuticals (USA)), RIZATRIPTAN BENZOATE (Unichem Pharmaceuticals (USA)), RIZATRIPTAN BENZOATE (direct rx), RIZATRIPTAN BENZOATE ODT (Direct Rx), RIZATRIPTAN BENZOATE ODT (Direct_rx)

[Classification]
Anatomical Therapeutic Chemical (ATC) classification > N NERVOUS SYSTEM > N02 ANALGESICS > N02C ANTIMIGRAINE PREPARATIONS > N02CC Selective serotonin (5HT1) agonists > N02CC04 Rizatriptan
USP drug classification > Antimigraine Agents > Serotonin (5-HT) Receptor Agonists > Rizatriptan
Therapeutic category of drugs in Japan > 2  Agents affecting individual organs > 21  Cardiovascular agents > 216  Vasoconstrictors > 2160  Vasoconstrictors
Drug groups > Analgesic > DG01484  5-HT1B-receptor agonist > DG00838  Rizatriptan
Drug groups > Analgesic > DG01485  5-HT1D-receptor agonist > DG00838  Rizatriptan
Drug groups > Analgesic > DG01518  5-HT1B/1D-receptor agonist > DG00838  Rizatriptan
Drug groups > Analgesic > DG01943  Triptan > DG00838  Rizatriptan
Target-based classification of drugs > G Protein-coupled receptors > Rhodopsin family > Serotonin > HTR1B
Target-based classification of drugs > G Protein-coupled receptors > Rhodopsin family > Serotonin > HTR1D
New drug approvals in Japan [br08318.html] > Drugs with new active ingredients

[Comment]
Sumatriptan derivative
Therapeutic category: 2160
ATC code: N02CC04
Chemical structure group: DG00838
Product (DG00838): D00675<JP/US>
Product (mixture): D13056<US>

[Cross-references]
CAS: 145202-66-0
PubChem: 7847741
ChEBI: 8875
LigandBox: D00675
J-GLOBAL: J685.510E
